Curated chemical-gene interactions, Comparative Toxicogenomics Database
Organism: Rattus norvegicus

Interactions in context:
- the compound binds to and results in decreased activity of POLB protein (PMID 16996474)
- the compound binds to and results in decreased activity of POLB protein mutant form (PMID 16996474)

Effects on cell and tissue processes:
- [daidzein affects fatty acid metabolic process] which results in decreased abundance of the compound, in Plasma (PMID 39954026)
- [Genistein affects fatty acid metabolic process] which results in decreased abundance of the compound, in Plasma (PMID 39954026)

Compound: nervonic acid (MeSH C013147)
